Pathway: glycolysis
Organism: Gorilla gorilla gorilla (Western lowland gorilla)

Class: Carbohydrate degradation

Sub-pathway: D-glyceraldehyde 3-phosphate from glycerone phosphate
Step 1 of 1: Triosephosphate isomerase, gene TPI1, UniProt Q2QD07, EC 5.3.1.1, 4.2.3.3
  dihydroxyacetone phosphate = methylglyoxal + phosphate [RHEA:17937]
  D-glyceraldehyde 3-phosphate <=> dihydroxyacetone phosphate [RHEA:18585]
  Location: Cytoplasm
  Function: Triosephosphate isomerase is an extremely efficient metabolic enzyme that catalyzes the interconversion between dihydroxyacetone phosphate (DHAP) and D-glyceraldehyde-3-phosphate (G3P) in glycolysis and gluconeogenesis.
  Function: It is also responsible for the non-negligible production of methylglyoxal a reactive cytotoxic side-product that modifies and can alter proteins, DNA and lipids.
  Evidence for the pathway: by sequence model
